The BBSome Complex (BBSome) Family (TC 3.A.33)
==============================================

Transporter Classification Database family. Class 3: Primary Active Transporters; subclass 3.A: P-P-bond-hydrolysis-driven transporters.

The BBSome Complex (BBSome) Family

The BBSome complex is thought to function as a coat complex required for sorting specific membrane proteins to the primary cilia. The BBSome complex is required for ciliogenesis but is dispensable for centriolar satellite function. This ciliogenic function is mediated in part by the Rab8 GDP/GTP exchange factor, which localizes to the basal body and contacts the BBSome. Rab8(GTP) enters the primary cilium and promotes extension of the ciliary membrane. Firstly the BBSome associates with the ciliary membrane and binds to RAB3IP/Rabin8, the guanosyl exchange factor (GEF) for Rab8 and then the Rab8-GTP localizes to the cilium and promotes docking and fusion of carrier vesicles to the base of the ciliary membrane. It is required for primary cilia assembly and BBSome stability by transporting proteins. It regulates cytoplasmic microtubule stability and acetylation and is involved in ciliary biogenesis and degradation. It is involved in BBSome-mediated cargo-targeting to the eukaryotic cilium and has been reviewed (Zhao and Rahmouni 2022; Wingfield et al. 2018). RABL4/IFT27, in a nucleotide-independent manner, promotes phospholipase D ciliary retrieval by facilitating BBSome reassembly at the ciliary tip (Liu et al. 2023).

Retinal degeneration due to photoreceptor ciliary-related proteins dysfunction accounts for more than 25% of all inherited retinal dystrophies. Taking the Bardet-Biedl syndrome (BBS) as an emblematic example as well as other related syndromic ciliopathies, the contribution of a wide range of models has enabled to characterize the role of the BBS proteins in the archetypical cilium but also at the level of the connecting cilium of the photoreceptors. There are more than 24 BBS genes coding for proteins that form different complexes such as the BBSome and the chaperone protein complex. Many BBS proteins (but not the chaperonins) can be modeled in primitive organisms such as Paramecium, Chlamydomonas reinardtii, Trypanosoma brucei, and Caenorhabditis elegans. Assessing the role of the primary cilial structure of the connecting cilium of the photoreceptor cells has been studied by way of zebrafish modeling (Danio rerio) as well as by mouse models. Human cell models can now be used notably thanks to gene editing and the use of induced pluripotent stem cells (iPSCs). All these models are not only important for pathogenesis understanding but also very useful for studying therapeutic avenues, their pros and cons, especially for gene replacement therapy as well as pharmacological triggers (Delvallée and Dollfus 2023; Lechtreck 2022).

Certain ciliary transmembrane and membrane-tethered signaling proteins migrate from the ciliary tip to the base via retrograde intraflagellar transport (IFT), essential for maintaining their ciliary dynamics to enable cells to sense and transduce extracellular stimuli inside the cell. During this process, the BBSome functions as an adaptor between retrograde IFT trains and these signaling protein cargoes. The Arf-like 13 (ARL13) small GTPase resembles ARL6/BBS3 in facilitating these signaling cargoes to couple with the BBSome at the ciliary tip prior to loading onto retrograde IFT trains for transporting towards the ciliary base (Liu et al. 2023). Chlamydomonas ARL13 only in a GTP-bound form (ARL13(GTP)) anchors to the membrane for diffusing into cilia. Upon entering cilia, ARL13 undergoes a GTPase cycle for shuttling between the ciliary membrane (ARL13(GTP)) and matrix (ARL13(GDP)). To achieve this goal, the ciliary membrane-anchored BBS3(GTP) binds the ciliary matrix-residing ARL13(GDP) to activate the latter as an ARL13 guanine nucleotide exchange factor. At the ciliary tip, ARL13(GTP) recruits the ciliary matrix-residing and post-remodeled BBSome as an ARL13 effector to anchor to the ciliary membrane. This makes the BBSome spatiotemporally become available for the ciliary membrane-tethered phospholipase D (PLD) to couple with. Afterward, ARL13(GTP) hydrolyzes GTP for releasing the PLD-laden BBSome to load onto retrograde IFT trains. According to this model, hedgehog signaling defects associated with ARL13b and BBS3 mutations in humans could be satisfactorily explained, providing us a mechanistic understanding behind BBSome-cargo coupling required for proper ciliary signaling (Liu et al. 2023).